Organism: Homo sapiens
Source: CPAD, pathway

Members (54):
- ACKR3, ANXA2, ARHGEF39, AURKA, AXL, BCL2, BLID, CADM1, CASS4, CCL19, CCR7, CISD2, CNOT9, CXCR4, CXCR6, CYFIP2, EFEMP1, EPHA4, ERBB2, FAM168A, GAB2, GAS6, GSTA4, HSP90B1, HSPA5, ID1, IL32, IVNS1ABP, MACC1, MTDH, NOS1AP, NOX1, P2RX7, PARK7, PIK3C2B, PLA2G4C, POU5F1, PROM1, RAB14, RACK1, RBP2, REG4, SCGB3A1, SMAD4, SPHK1, SUSD6, TNFSF11, TP53BP1, TPX2, TRAF4
- TRIM14, UCHL1, USP39, WDFY2

Category: Akt signaling pathway